Pathway: pentose and glucuronate interconversion
Organism: Escherichia coli (strain SMS-3-5 / SECEC)

Class: Carbohydrate metabolism

Member: Altronate oxidoreductase, gene uxaB (EcSMS35_1651), UniProt B1LF94, EC 1.1.1.58
  D-altronate + NAD(+) = keto-D-tagaturonate + NADH + H(+) [RHEA:17813]
  Evidence for the pathway: by sequence model
Member: Uronate isomerase, gene uxaC (EcSMS35_3384), UniProt B1LFJ0, EC 5.3.1.12
  D-glucuronate = D-fructuronate [RHEA:13049]
  aldehydo-D-galacturonate = keto-D-tagaturonate [RHEA:27702]
  Evidence for the pathway: by sequence model
Member: Mannonate dehydratase, gene uxuA (EcSMS35_4849), UniProt B1LDQ8, EC 4.2.1.8
  D-mannonate = 2-dehydro-3-deoxy-D-gluconate + H2O [RHEA:20097]
  Cofactors: Fe(2+), Mn(2+)
  Evidence for the pathway: by sequence model
